Complex: CRL3 E3 ubiquitin ligase complex, SPOPL variant
Organism: Homo sapiens
Complex Portal accession: CPX-8917
Assembly: Heterohexamer

E3 ubiquitin ligase which catalyzes the transfer of ubiquitin from an E2 enzyme to a substrate bound to a substrate receptor by promoting the formation of an isopeptide bond between the Ub carboxy-terminus and specific lysine side chains on the substrate. SPOPL appears to play a role in the regulation of the NOTCH-signalling pathway.

Properties: The cullin protein (CUL3) acts as an assembly factor that provides a scaffold for assembly of a RING box-domain protein (RBX1) and a BTB (Bric-a-brac, Tramtrack, and Broad) domain-containing proteins as substrate receptor. The BTB adaptor domain dimerizes and recruits two CUL3 subunits into the CRL3 complex via an 8 amino acid N-terminal extension sequence of CUL3 which enables binding to the 3-box, a two-helix extension of the BTB domain, in a hydrophobic groove centrally located between the BTB and BACK domains of the adaptor. The BTB-containing proteins typically host a second protein-protein interaction domain, so that a single subunit functions as both adaptor and substrate-recognition module.

Gene Ontology: Cul3-RING ubiquitin ligase complex (GO:0031463); proteasome-mediated ubiquitin-dependent protein catabolic process (GO:0043161); ubiquitin protein ligase activity (GO:0061630); ubiquitin binding (GO:0043130)

Components:
1. RBX1 (E3 ubiquitin-protein ligase RBX1, UniProt P62877), 2 copies
2. CUL3 (Cullin-3, UniProt Q13618), 2 copies
3. SPOPL (Speckle-type POZ protein-like, UniProt Q6IQ16), 2 copies

EC: 2.3.2.32
Evidence: biological system reconstruction evidence based on inference from background scientific knowledge used in manual assertion (ECO:0005547)
References: PMID 22632832, PMID 23999291, PMID 37523046